Organism: Nostoc punctiforme (strain ATCC 29133 / PCC 73102)

Sub-pathway: 7,8-dihydroneopterin triphosphate from GTP
Step 1 of 1: GTP cyclohydrolase 1, gene folE (Npun_R1707), UniProt B2J1L7, EC 3.5.4.16
  GTP + H2O = 7,8-dihydroneopterin 3'-triphosphate + formate + H(+) [RHEA:17473]
  Evidence for the pathway: by sequence model

Pathway: 7,8-dihydroneopterin triphosphate biosynthesis (cofactor biosynthesis) in Nostoc punctiforme (strain ATCC 29133 / PCC 73102).
